Thermodynamics of the reactions of anandamide amidohydrolase (EC 3.5.1.a), NIST TECRDB

anandamide(aq) + H2O(l) = ethanolamine(aq) + arachidonic acid(aq)
  99KAT/UED Method: radioactivity.
  - K' 0.004, T 310.15 K, pH 9, rating B
  - K' 0.008, T 310.15 K, pH 7.4, rating B
  - K' 0.03, T 310.15 K, pH 6, rating B
palmitoylethanolamide(aq) + H2O(l) = ethanolamine(aq) + palmitic acid(aq)
  99KAT/UED Method: radioactivity.
  - K' 0.0004, T 310.15 K, pH 9, rating B